A lipid-related gene of Arabidopsis thaliana (LIPID MAPS Proteome Database).

GO process: phosphatidylinositol dephosphorylation (IEA)
Domains: Endonuclease/exonuclease/phosphatase; Inositol polyphosphate-related phosphatase; WD40/YVTN repeat-like-containing domain; WD40_repeat

Together, these records describe AT2G31830, Type II inositol-1,4,5-trisphosphate 5-phosphatase 14 (Arabidopsis thaliana).